Pathway figure: Proposed model for P2Y6-mediated suppression of gastric tumorigenesis through SOCE/Ca2+/Beta-catenin signaling pathways
Paper: Anti-proliferative Effects of Nucleotides on Gastric Cancer via a Novel P2Y6/SOCE/Ca2+/β-catenin Pathway. Hanxing Wan, et al. Sci Rep. 2017;7:2459. PMC5446419, Figure 9
Automatic matches of the figure's words to Homo sapiens gene names (unchecked): DEFA1, CTNNB1, PLCB1, PLCZ1, PLCG1, CPA1, UBXN11, PLCB2, PLCD4, PLCG2, PLCD3, PLCD1, PLCB3, PLCE1, PLCB4

Caption: A proposed model for P2Y6-mediated suppression of gastric tumorigenesis through SOCE/Ca2+/β-catenin signaling pathways. Activation of P2Y6 receptors induces IP3 production by PLC. IP3 activates IP3R on the ER to induce intracellular Ca2+ release and extracellular Ca2+ influx via the SOC. Finally Ca2+ inhibits β-catenin and suppresses proliferation of GC cells. Overexp: over-expression of β-catenin.
